Curated chemical-gene interactions, Comparative Toxicogenomics Database
Organism: Rodentia

The compound affects the expression of mRNA:
- HOXA10 (PMID 24056088)

The compound affects the methylation of promoter:
- HOXA10 (PMID 24056088)

Compound: Endocrine Disruptors (MeSH D052244)
